Target: BAG1
Organism: Homo sapiens
Identifier: Q99933
Protein name: BAG family molecular chaperone regulator 1

Regulation collected from pathway and interaction resources:
- RAF1 (RAF proto-oncogene serine/threonine-protein kinase) acts on BAG1 [DOMINO, HINT, HPRD, Lit-BM-17, PhosphoPoint, SPIKE; PMID 8692945, 11231577, 16116448, 16189514]
- PDGFRB (Platelet-derived growth factor receptor beta) acts on BAG1 [HPRD, PhosphoPoint, SPIKE; PMID 8947043, 16189514]
- MET (Hepatocyte growth factor receptor) acts on BAG1 [HPRD, PhosphoPoint; PMID 8947043]
- MYC (Myc proto-oncogene protein) activates BAG1 [SPIKE; PMID 17093053]
- Signalling regulators without a cited paper, each activates BAG1: HSP90B1 [Wang]
- CTCFL (Transcriptional repressor CTCFL) induces transcription of BAG1 [ExTRI, SIGNOR, TRRUST, DoRothEA confidence D; PMID 18413740]
- DNMT1 (DNA (cytosine-5)-methyltransferase 1) induces transcription of BAG1 [ExTRI, GEREDB, SIGNOR, TRRUST, DoRothEA confidence D; PMID 18413740]
- DNMT3B (DNA (cytosine-5)-methyltransferase 3B) induces transcription of BAG1 [ExTRI, GEREDB, SIGNOR; PMID 18413740]
- MYC (Myc proto-oncogene protein) regulates transcription of BAG1 [HTRIdb; PMID 18414489]
- SOX9 (Transcription factor SOX-9) induces transcription of BAG1 [ExTRI, GEREDB, NTNU.Curated; PMID 17950682]
- hsa-miR-146b-5p targets the mRNA of BAG1 [miRTarBase; PMID 33084403]
- hsa-miR-28-5p targets the mRNA of BAG1 [miRTarBase; PMID 24843176]
- hsa-miR-342-3p targets the mRNA of BAG1 [miRTarBase; PMID 32488063]
- hsa-miR-494-3p targets the mRNA of BAG1 [miRTarBase, ncRDeathDB; PMID 24606447]
- hsa-miR-494-5p targets the mRNA of BAG1 [ncRDeathDB; PMID 24606447]
- Binding partners, no direction known: AR [BioGRID, CancerCellMap, Cui2007, DIP, HINT, HPRD, NetPath, SPIKE, Wang; PMID 11278763, 9565586, 14517289, 16713569]; BCL2L1 [HPRD, SPIKE; PMID 10467399, 16189514]; ESR1 [BioGRID, HPRD; PMID 8524784]; HBEGF [HPRD, Lit-BM-17; PMID 11340068]; HSPA4 [BioGRID, HINT, InnateDB, NetPath; PMID 11520069, 11231577, 12874020, 19931284, 9305631, 14517289]; NR3C1 [BioGRID, HINT, HPRD, SPIKE; PMID 11101523, 9603979, 10477749, 16189514]; PSMD2 [HINT, HuRI, InnateDB, IntAct; PMID 33961781, 25416956, 25036637, 32296183]; RARA [HPRD, Lit-BM-17, SPIKE; PMID 9642262, 16713569]; RB1 [HPRD, SPIKE; PMID 12845674, 16189514]; SIAH1 [HPRD, Lit-BM-17, SPIKE; PMID 9582267, 12421809, 16713569]; ST13 [Lit-BM-17, SPIKE; PMID 11741305, 16189514]; TRIM23 [InnateDB, IntAct; PMID 25416956, 19060904]; TRIM27 [HINT, InnateDB, IntAct; PMID 26871637, 25416956, 31515488]

Intercellular roles and location: intracellular
NetPath pathways: Androgen receptor (AR)